Organism: Homo sapiens

Receptors in cell-cell communication lists:
- ITGA1+ITGB1: listed by CellPhoneDB (via LIANA), ICELLNET (via LIANA), LIANA consensus
- ITGA10+ITGB1: listed by CellPhoneDB (via LIANA), ICELLNET (via LIANA), LIANA consensus
- ITGA11+ITGB1: listed by CellPhoneDB (via LIANA), ICELLNET (via LIANA), LIANA consensus
- ITGA2+ITGB1: listed by CellPhoneDB (via LIANA), ICELLNET (via LIANA), LIANA consensus
- ITGA2 (Integrin alpha-2): listed by ConnectomeDB2025, NicheNet v2; inferred from the human pair; PMID 36233024
- ITGB1 (Integrin beta-1): listed by ConnectomeDB2025, NicheNet v2; inferred from the human pair; PMID 36233024
- ITGB1+ITGA1: listed by CellPhoneDB v5, ICELLNET v2; Adhesion by Collagen/Integrin; adhesion-adhesion; ECM interaction: COL; PMID 15147720, 26857815, 16988024, 21421911
- ITGB1+ITGA10: listed by CellPhoneDB v5, ICELLNET v2; Adhesion by Collagen/Integrin; adhesion-adhesion; ECM interaction: COL; PMID 15147720, 26857815, 16988024, 21421911
- ITGB1+ITGA11: listed by CellPhoneDB v5, ICELLNET v2; Adhesion by Collagen/Integrin; adhesion-adhesion; ECM interaction: COL; PMID 15147720, 26857815, 16988024, 21421911
- ITGB1+ITGA2: listed by CellPhoneDB v5, ICELLNET v2; Adhesion by Collagen/Integrin; adhesion-adhesion; ECM interaction: COL; PMID 15147720, 26857815, 16988024, 21421911
- DDR2 (Discoidin domain-containing receptor 2): listed by ConnectomeDB2025; inferred from the human pair; PMID 36233024
- ITGA1 (Integrin alpha-1): listed by NicheNet v2
- ITGA10 (Integrin alpha-10): listed by NicheNet v2
- ITGA11 (Integrin alpha-11): listed by NicheNet v2

Ligand: COL11A2
Protein name: Collagen alpha-2(XI) chain